Reaction: L alaninylleucine (MNXM1092542) [side 1] = L alaninylleucine (MNXM1092542) [side 2]
Mass and charge balanced. Transport between compartments.
Compounds:
- L alaninylleucine (MNXM1092542; biggM:alaleu)

The same reaction in each source database:
- BiGG: L alaninylleucine [periplasm] = L alaninylleucine [extracellular]
- BiGG: L alaninylleucine [model boundary] = L alaninylleucine [extracellular]

Names: L Alaninylleucine transport via diffusion extracellular to periplasm; L alaninylleucine exchange

Source identifiers: BiGG ALALEUtex, BiGG EX_alaleu_e
MetaNetX MNXR154542
